Airway goblet cells
Organism: Homo sapiens
Source: PanglaoDB, cell type

Members (27):
AGR2, AQP5, CEACAM1, DMBT1, DUSP4, FXYD3, GALNT5, GALNT6, GGH, GOLPH3, GP2, LIPF, LTF, MSLN, MUC16, MUC20, MUC4, MUC5AC, MUC5B, P08074, P62810, PIGR, QSOX1, SCGB3A1, SEC23B, SPDEF, TFF2